TYW1 (SGD:S000006128)
Organism: Saccharomyces cerevisiae S288C
Type: Gene Ontology causal activity model

Annotated activities:
- TYW1 acts in wybutosine biosynthetic process [mutant phenotype: PMID 16162496]
Other statements:
- TYW1 (located in endoplasmic reticulum) [high throughput direct assay: PMID 14562095]